# Matrix metalloproteinase-24 (gene MMP24, UniProt Q9Y5R2, HMDBP07809, locus 20q11.2); also called MMP-24, MT-MMP 5, MT5-MMP, MT5MMP, MTMMP5, Membrane-type matrix metalloproteinase 5, Membrane-type-5 matrix metalloproteinase, Processed matrix metalloproteinase-24

Organism: Homo sapiens
EC: 3.4.24.-
Location: extracellular space; extracellular matrix; Processed matrix metalloproteinase-24:Secreted
General function: Involved in metalloendopeptidase activity
Specific function: Activates progelatinase A. May also be a proteoglycanase involved in degradation of proteoglycans, such as dermatan sulfate and chondroitin sulfate proteoglycans. Cleaves partially fibronectin, but not collagen type I, nor laminin
Domains: Hemopexin (PF00045), Peptidase_M10 (PF00413), PG_binding_1 (PF01471), DUF3377 (PF11857)

## Associated metabolites
Calcium; Dermatan sulfate; Marimastat (PMID 10852638, 10669951)

## Gene Ontology
Component: extracellular matrix; extracellular region part
Function: cation binding; metalloendopeptidase activity; endopeptidase activity; metallopeptidase activity; peptidase activity, acting on l-amino acid peptides; peptidase activity; calcium ion binding; zinc ion binding; transition metal ion binding; hydrolase activity; catalytic activity; binding; metal ion binding; ion binding
Process: macromolecule metabolic process; metabolic process; protein metabolic process; proteolysis

## References
PMID 18187866, PMID 11780052, PMID 10363975